MNXR182103: phosphatidylserine decarboxylase

Reaction: CO2 (MNXM13) + PE(20:0/18:2(9Z,12Z)) (MNXM32591) = H(+) (MNXM1) + 20:0-18:2-PS (MNXM32592)
Mass and charge balanced.
Compounds:
- CO2 (MNXM13; chebi:16526), CO2, charge 0, SMILES O=C=O
- PE(20:0/18:2(9Z,12Z)) (MNXM32591; chebi:170675), C43H82NO8P, charge 0, SMILES CCCCC/C=C\C/C=C\CCCCCCCC(=O)O[C@H](COC(=O)CCCCCCCCCCCCCCCCCCC)COP(=O)(O)OCCN
- H(+) (MNXM1; mnx:PROTON), H, charge 1, SMILES [H+]
- 20:0-18:2-PS (MNXM32592; chebi:191349), C44H81NO10P, charge -1, SMILES CCCCC/C=C\C/C=C\CCCCCCCC(=O)O[C@H](COC(=O)CCCCCCCCCCCCCCCCCCC)COP(=O)([O-])OC[C@H]([NH3+])C(=O)[O-]
EC numbers: 4.1.1.65 (phosphatidylserine decarboxylase)

The same reaction in each source database:
- ModelSEED rxn36969 (phosphatidylserine decarboxylase; PHOSPHASERDECARB-RXN.c.metaexp.CPD-8383_CPD-8397; PS decarboxylase; phosphatidyl-L-serine carboxy-lyase; phosphatidyl-L-serine carboxy-lyase (phosphatidylethanolamine-forming)): H+ + 1-20:0-2-18:2-phosphatidylserine = CO2 + 1-20:0-2-18:2-phosphatidylethanolamine
- ModelSEED rxn36992 (phosphatidylserine decarboxylase; PHOSPHASERDECARB-RXN.m.metaexp.CPD-8383_CPD-8397; PS decarboxylase; phosphatidyl-L-serine carboxy-lyase; phosphatidyl-L-serine carboxy-lyase (phosphatidylethanolamine-forming)): H+ + 1-20:0-2-18:2-phosphatidylserine = CO2 + 1-20:0-2-18:2-phosphatidylethanolamine
